Curated chemical-gene interactions, Comparative Toxicogenomics Database
Organism: Canis lupus familiaris

Effects on cell and tissue processes:
- the compound results in decreased regulation of blood pressure, in Aorta (PMID 1244230)
- the compound results in decreased regulation of blood pressure, in Arteries (PMID 2457760)
- the compound results in decreased regulation of heart rate, in Heart (PMID 1244230)
- the compound results in increased regulation of heart rate, in Heart (PMID 2457760)
- Cromakalim inhibits the reaction [the compound affects regulation of membrane potential], in Heart, Purkinje Fibers, Cells, Cultured (PMID 1698129)
- Pinacidil inhibits the reaction [the compound affects regulation of membrane potential], in Heart, Purkinje Fibers, Cells, Cultured (PMID 1698129)
- the compound affects regulation of membrane potential, in Purkinje Fibers (PMID 3950873)
- the compound affects regulation of membrane potential, in Heart, Purkinje Fibers, Cells, Cultured (PMID 1698129)
- the compound results in decreased vasoconstriction, in Coronary Vessels (PMID 2450230)

Compound: Quinidine (MeSH D011802)
